Gsx1 (MGI:MGI:95842)
Organism: Mus musculus
Type: Gene Ontology causal activity model

Annotated activities:
- Gsx1 acts causally upstream of or within positive regulation of transcription by RNA polymerase II [GO_REF:0000008]
- Gsx1 acts causally upstream of or within neuron fate commitment (results in commitment to inhibitory interneuron) [PMID 16715081]
- Gsx1 acts causally upstream of or within spinal cord association neuron differentiation (occurs in spinal cord; results in acquisition of features of inhibitory interneuron) [PMID 16715081]
- Gsx1 acts causally upstream of or within hypothalamus development (results in development of hypothalamus) [PMID 8631293]
- Gsx1 acts causally upstream of or within adenohypophysis development (results in development of adenohypophysis) [PMID 8631293]
- Gsx1 acts causally upstream of or within positive regulation of transcription by RNA polymerase II (input Ghrh) [PMID 8631293]
- Gsx1 has sequence-specific DNA binding; input Gsx1 [PMID 8631293]
- Gsx1 has sequence-specific DNA binding [GO_REF:0000008]
- Gsx1 has sequence-specific DNA binding; input Ghrh [PMID 8631293]
Other statements:
- Gsx1 (located in nucleus) [PMID 8631293]